Pathway: iron-sulfur cluster biosynthesis
Organism: Haloferax volcanii (strain ATCC 29605 / DSM 3757 / JCM 8879 / NBRC 14742 / NCIMB 2012 / VKM B-1768 / DS2) (Halobacterium volcanii)

Class: Cofactor biosynthesis

Member: Cysteine desulfurase, gene sufS (HVO_0109), UniProt D4GYV5, EC 2.8.1.7, 4.4.1.16
  (sulfur carrier)-H + L-cysteine = (sulfur carrier)-SH + L-alanine [RHEA:43892] PMID:20226884
  L-selenocysteine + AH2 = hydrogenselenide + L-alanine + A + H(+) [RHEA:11632] PMID:20226884
  Cofactors: pyridoxal 5'-phosphate
  Regulation: DTT increases activity up to 46%, but has an inhibitory effect at concentrations higher than 5 mM in vitro.
